A KEGG ortholog group

[Reactions catalysed]
- Gibberellin A20 + 2-Oxoglutarate + Oxygen <=> Gibberellin A1 + Succinate + CO2 (R03009)
- Gibberellin A9 + 2-Oxoglutarate + Oxygen <=> Gibberellin A4 + Succinate + CO2 (R06336)

[Pathways]
- Diterpenoid biosynthesis (map00904)
- Metabolic pathways (map01100)
- Biosynthesis of secondary metabolites (map01110)

[Modules]
- Gibberellin A4/A1 biosynthesis, plants, GA12/GA53 => GA4/GA1 (M00928)

[Functional classification]
- Enzymes > 1. Oxidoreductases > 1.14  Acting on paired donors, with incorporation or reduction of molecular oxygen > 1.14.11  With 2-oxoglutarate as one donor, and incorporation of one atom of oxygen into each donor > 1.14.11.15  this ortholog

This ortholog is gibberellin 3beta-dioxygenase.
KEGG ortholog K04124
Symbol: GA3ox
EC: 1.14.11.15

[Genes in model organisms]
- Arabidopsis thaliana (thale cress): GA3OX1, GA3OX4, GA3OX2, GA3OX3
- Oryza sativa japonica (Japanese rice): 4323864, 4337968

[Cross-references]
- GO: 0016707

[References]
- Yamaguchi S et al. Phytochrome regulation and differential expression of gibberellin 3beta-hydroxylase genes in germinating Arabidopsis seeds. Plant Cell 10:2115-26 (1998) PMID:9836749
